Caption: Sorbitol can act as an alterative energy source for sperm motility and signal transduction in proposed metabolic pathway. ACH blocks glyceraldehyde 3-phosphate dehydrogenase. DAP, dihydroxyacetone phosphate; F-1-P, fructose 1-phosphate; F-6-P, fructose 6-phosphate; GAP, glyceraldehyde 3-phosphate; GLUT, glucose transporter; HK, hexokinase; PFK, phosphofructokinase; PGI, phosphoglucose isomerase; SORD, sorbitol dehydrogenase; TCA, citric acid cycle; TK, triokinase.
Paper: Sorbitol Can Fuel Mouse Sperm Motility and Protein Tyrosine Phosphorylation via Sorbitol Dehydrogenase. Wenlei Cao, et al. Biol Reprod. 2009 Jan;80(1):124-133. PMC2804811, F8
Pathway figure: Sorbitol can act as an alterative energy source for sperm motility and signal transduction in proposed metabolic pathway
